Source: MetaCyc pathway diagram

Processes:
1. H2O + isopenicillin N + octanoyl-CoA => penicillin K + L-2-aminoadipate + coenzyme A + H+
   catalysed by: acyl coenzyme A: isopenicillin N acyltransferase (acyl coenzyme A: isopenicillin N acyltransferase α subunit, acyl coenzyme A: isopenicillin N acyltransferase β subunit)

This is the pathway penicillin K biosynthesis

Identifier: PWY-5630
